Organism: Homo sapiens
Type: enzyme
EC: 2.4.1.149
Location: Golgi apparatus membrane; Single-pass type II membrane protein (Potential)
General function: Involved in galactosyltransferase activity
Specific function: Catalyzes the initiation and elongation of poly-N- acetyllactosamine chains
Domains: Galactosyl_T (PF01762)

Associated metabolites:
Uridine diphosphate-N-acetylglucosamine; Uridine 5'-diphosphate; Manganese; Poly-N-acetyllactosamine; Lacto-N-triaose (PMID 16277601)

Gene Ontology:
Component: membrane; cell part
Function: transferase activity, transferring hexosyl groups; galactosyltransferase activity; transferase activity, transferring glycosyl groups; transferase activity; catalytic activity
Process: protein amino acid glycosylation; protein modification process; macromolecule modification; macromolecule metabolic process; metabolic process

References:
PMID 14702039, PMID 15489334, PMID 16335952, PMID 10580128, PMID 14759258, PMID 11181995, PMID 11042166, PMID 9892646

Protein: Beta-1,3-N-acetylglucosaminyltransferase bGnT-2 (gene bGnT-2, UniProt Q9NY97, HMDBP03225, locus 2p15); also called SubName: Putative uncharacterized protein B3GNT1, SubName: UDP-GlcNAc:betaGal beta-1,3-N-acetylglucosaminyltransferase 1, isoform CRA_a, BGnT-1, BGnT-2, Beta-1,3-GalTase 7, Beta-1,3-Gn-T1, Beta-1,3-Gn-T2, Beta-1,3-N-acetylglucosaminyltransferase 1, Beta-1,3-N-acetylglucosaminyltransferase 2, Beta-1,3-galactosyltransferase 7, Beta-3-Gx-T7, Beta3Gal-T7, Beta3GalT7, Beta3Gn-T1, Beta3Gn-T2, UDP-Gal:beta-GlcNAc beta-1,3-galactosyltransferase 7, UDP-galactose:beta-N-acetylglucosamine beta-1,3-galactosyltransferase 7, b3Gal-T7